Compound: 3-Isopropenylpimelyl-CoA
KEGG compound C11936

Properties
Formula: C31H50N7O19P3S
Exact mass: 949.2095
Mol weight: 949.75

Reactions
4-Isopropenyl-2-oxy-cyclohexanecarboxyl-CoA + H2O <=> 3-Isopropenylpimelyl-CoA (R06371, EC 3.7.1.-)

Pathways
Limonene and pinene degradation (map00903)
Degradation of aromatic compounds (map01220)

Classification
Lipids > FA  Fatty acyls > FA07 Fatty esters > FA0705 Fatty acyl CoAs

Cross-references
PubChem: 14097
ChEBI: 37439
LIPIDMAPS: LMFA07050229
J-GLOBAL: J2.777.868B
